Pathway: L-valine biosynthesis
Organism: Dictyoglomus turgidum (strain DSM 6724 / Z-1310)

Class: Amino-acid biosynthesis

Sub-pathway: L-valine from pyruvate
Step 2 of 4: Ketol-acid reductoisomerase (NADP(+)), gene ilvC (Dtur_1189), UniProt B8E2W8, EC 1.1.1.86
  (2R)-2,3-dihydroxy-3-methylbutanoate + NADP(+) = (2S)-2-acetolactate + NADPH + H(+) [RHEA:22068]
  (2R,3R)-2,3-dihydroxy-3-methylpentanoate + NADP(+) = (S)-2-ethyl-2-hydroxy-3-oxobutanoate + NADPH + H(+) [RHEA:13493]
  Cofactors: Mg(2+)
  Evidence for the pathway: by sequence model
